Organism: Arabidopsis thaliana
Source: AraCyc PMN 17

Reactions in order:
1. S-adenosyl-L-methionine + (indol-3-yl)acetate => methyl (indol-3-yl)acetate + S-adenosyl-L-homocysteine (EC 2.1.1.278)
   enzyme: indole-3-acetate carboxyl methyltransferase, encoded by AT5G55250; evidence: PMID 18367217, 16169896, 12897246, 17499822. Note: IAMT1 is capable of methylating indole-3-acetic acid (IAA) in vitro [PMID 12897246, 16169896]. Methylation fundamentally affects the biochemical properties of this major phytohormone by changing it from an acidic compound to a nonpolar compound. The biological function of methyl-IAA (MeIAA) is still under investigation, but, low levels of this compound can be detected in Arabidopsis tissue [PMID 18367217]. In addition, overexpression of the IAMT1 enzyme can cause several auxin-related phenotypes including leaf curvature and altered gravitropism [PMID 16169896]. IAMT1 transcript expression varies across tissues and throughout development. There is a notably high level of expression in leaf margins with correlates well with the phenotypes observed in plants with altered levels of IAMT1[PMID 16169896]. IAMT1 is a member of the SABATH family of methyltransferases. Purified recombinant AtIAMT1 has a kcat of 0.092 s^-1 with (indol-3-yl)acetate and a calculated catalytic efficiency of 2200 s^-1 M^-1 (Kcat/Km) [PMID 12897246]. Structural analysis has identified the S-adenosyl-L-methionine binding pocket of the SAM-salicylic acid methyltransferase member of the SABATH family from Clarkia breweri [PMID 12897246], and AtIAMT1 shares all of the conserved amino acids in this pocket [PMID 17499822]. However, the tryptophan226 residue in the salicyclic acid binding pocket is replaced by a glycine in both PtIAMT1 and AtIAMT1, suggesting that this residue is important for determining substrate specificity [PMID 12897246, 17499822].
   follows step 2
2. methyl (indol-3-yl)acetate + H2O => H+ + (indol-3-yl)acetate + methanol (EC 3.1.1.1)
   enzyme: methylesterase, encoded by ME8 (AT2G23600); evidence: PMID 18467465, 18643994. Note: This enzyme has methylesterase activity against methyl indole-3-acetate (MeIAA), methyl salicylate (MeSA), and methyl jasmonate (MeJA) in vitro but its biological activity in vivo has not been determined [PMID 18467465]. It has a much higher affinity for MeSA than for MeJA and MeIAA in vitro [PMID 18643994].
   enzyme: Methylesterase 9, encoded by AT4G37150; evidence: PMID 18467465, 18643994. Note: This enzyme has methylesterase activity against methyl indole-3-acetate (MeIAA), methyl salicylate (MeSA), and methyl jasmonate (MeJA) in vitro but its biological activity in vivo has not been conclusively determined [PMID 18467465]. MES9 has higher activity with MeSA than MeIAA or MeJA in vitro. In addition, it can complement the systemic acquired resistance (SAR)-deficient phenotype of tobacco plants with reduced SABP2 expression. And, its transcript levels are up-regulated in response to pathogen attack. All of these suggest that MES9 likely plays a role in SA metabolism and SAR responses in vivo [PMID 18643994].
   enzyme: methyl indole-3-acetate methylesterase, encoded by AT3G10870; inhibited by Fe2+, Cu2+, Zn2+, Fe3+; evidence: PMID 18467465. Note: MES17, one of several carboxylesterases identified in Arabidopsis, can hydrolyze methyl indole-3-acetate (MeIAA) to release free IAA, an important phytohormone [PMID 18467465]. It shows substrate specificity in vitro, and, unlike several other methylesterase family members, it does not have the ability to act on methyl jamsonate, methyl salicylate, or methyl gibberellates [PMID 18467465]. A recombinant form of the enzyme purified from E.coli has a Kcat value of 0.18 s^-1 when measured using MeIAA at a pH of 7.5. The activity of this enzyme can be strongly inhibited (44%-75%) by 5 mM Fe2+, Fe3+, Cu2+, Zn 2+, whereas 5 mM Ca2+ and Mn 2+ only cause a mild reduction in enzyme activity. MES17 hydrolase activity is not affected by 5 mM Na+, Mg2+, K+, or NH4+ [PMID 18467465]. Several other methylesterases in Arabidopsis, namely MES1, MES2, MES3, MES7, MES9, MES16, and MES18 can cleave MeIAA in vitro but their in vivo role in MeIAA catabolism has not been confirmed [PMID 18467465].
   enzyme: Probable pheophorbidase, encoded by AT4G16690; evidence: PMID 18467465. Note: This enzyme has methylesterase activity against methyl indole-3-acetate (MeIAA) and methyl jasmonate (MeJA) in vitro but its biological activity in vivo has not been determined [PMID 18467465].
   enzyme: Methylesterase 18, encoded by AT5G58310; evidence: PMID 18467465. Note: This enzyme has methylesterase activity against methyl indole-3-acetate (MeIAA) in vitro but its biological activity in vivo has not been determined [PMID 18467465].
   enzyme: Methylesterase 7, encoded by AT2G23560; evidence: PMID 18467465. Note: This enzyme has methylesterase activity against methyl indole-3-acetate (MeIAA) and methyl salicylate (MeSA) in vitro but its biological activity in vivo has not been determined [PMID 18467465]. Transcript levels for this gene are up-regulated following pathogen attack [PMID 18467465].
   enzyme: Methylesterase 1, encoded by AT2G23620; evidence: PMID 18467465, 18643994. Note: This enzyme has methylesterase activity against methyl indole-3-acetate (MeIAA), methyl salicylate (MeSA), and methyl jasmonate (MeJA) in vitro [PMID 18467465]. MES1 has a much higher activity with MeSA than MeIAA or MeJA in vitro. In addition, it can complement the systemic acquired resistance (SAR)-deficient phenotype of tobacco plants with reduced SABP2 expression. And, its transcript levels are up-regulated in response to pathogen attack. All of these suggest that MES1 likely plays a role in SA metabolism and SAR responses in vivo [PMID 18643994].
   enzyme: Methylesterase 3, encoded by AT2G23610; evidence: PMID 18467465. Note: This enzyme has methylesterase activity against methyl indole-3-acetate (MeIAA) and methyl jasmonate (MeJA) in vitro but its biological activity in vivo has not been determined [PMID 18467465].

Genes (11): IAMT1, ACL, MES9, MES17, MES16, MES18, MES7, MES1, MES3, MES11, MES15

The pathway described above is: methyl indole-3-acetate interconversion

Identifier: PWY-6303
Pathway class: Auxin Biosynthesis; Interconversions
References: PMID 16169896, 18467465, 15749753, 17916738, 18367217

Summary:
Supporting evidence for this pathway in Arabidopsis thaliana col: Enzyme(s) that catalyzes one or more of the key reactions in this pathway were predicted in Arabidopsis thaliana col. Summary from MetaCyc: (Indole-3-yl)acetate (IAA) is an abundant form of the potent phytohormone auxin. It affects many aspects of plant growth and development and also participates in responses to biotic and abiotic stimuli [PMID 15749753, 18541211]. IAA can be conjugated to a number of small molecules, including sugars and amino acids and it can be modified with additional functional groups, including a methyl group. All of these additions, including methylation, can affect the biological activity and biochemical properties of this important hormone [PMID 15749753]. The biological relevance of methyl (indol-3-yl)acetate (MeIAA) is still under investigation. Some experiments suggest that MeIAA is an inactive form of IAA, although the addition of a methyl group to IAA, which converts it from an acid to a nonpolar compound, should enable it to cross membranes more easily [PMID 18467465]. Thus endogenous MeIAA, like methyl salicylate [PMID 17916738], may be a transport form of the hormone that is moved from its site of production to a site of auxin activity and then transformed into active IAA by methyl indole-3-acetate methyltransferase [PMID 18467465]. Several studies have shown that the exogenous application of MeIAA can cause auxin-like phenotypic changes in plants, and, in some cases, the phenotypes are even stronger than when IAA is applied directly [PMID 16169896, 17926040]. Therefore, if MeIAA is inactive, this suggests that plants must have adequate levels of MeIAA methylesterase activity to convert exogenously applied MeIAA to IAA. MeIAA is difficult to detect in plants [PMID 16169896, 18467465]. It accumulates at very low levels in Arabidopsis [PMID 18367217], but it has been observed in a number of plant species (catalogued in KNApSAcK). In addition, the phenotypic effects caused by changes the levels of AT5G55250 or AT3G10870 activity in plants argue that this pathway is important for normal plant growth and development [PMID 16169896, 18467465]. Additional work will be needed to clarify the biological role of MeIAA and to identify the taxonomic distribution of this pathway that can reversibly methylate an important regulator of plant growth, development, and environmental response. Please note: Neither MeIAA nor MeIAA methylesterase activity have been experimentally verified in Populus trichocarpa or Picea glauca, even though both have active IAA methyltransferases [PMID 17499822, 19369216]. However, it seems likely that the reverse reaction occurs. Notably, Populus trichocarpa and other Picea species do have predicted proteins with high similarity to the MeIAA methylesterase from Arabidopsis.
